Organism: Nitrosospira multiformis (strain ATCC 25196 / NCIMB 11849 / C 71)

Sub-pathway: L-seryl-tRNA(Sec) from L-serine and tRNA(Sec)
Step 1 of 1: Serine--tRNA ligase, gene serS (Nmul_A0180), UniProt Q2YCN3, EC 6.1.1.11
  tRNA(Ser) + L-serine + ATP = L-seryl-tRNA(Ser) + AMP + diphosphate + H(+) [RHEA:12292]
  tRNA(Sec) + L-serine + ATP = L-seryl-tRNA(Sec) + AMP + diphosphate + H(+) [RHEA:42580]
  Location: Cytoplasm
  Evidence for the pathway: by sequence model

Pathway: selenocysteinyl-tRNA(Sec) biosynthesis (aminoacyl-trna biosynthesis) in Nitrosospira multiformis (strain ATCC 25196 / NCIMB 11849 / C 71).
